Cenpa (MGI:MGI:88375)
GO-CAM causal activity model. Organism: Mus musculus.

Annotated activities:
- Cenpa acts causally upstream of or within protein localization to chromosome, centromeric region (primary input Cenpc1) [PMID 22516971]
Other statements:
- Cenpa (located in CENP-A containing chromatin) [PMID 14519686]
- Cenpa (located in chromosome, centromeric region) [PMID 11084331]
- Cenpa (located in condensed chromosome, centromeric region) [PMID 15242786]
- Cenpa (located in pericentric heterochromatin) [PMID 15242786]